A drug

Properties:
Formula: ((C10H11N4O7P)13)n. ((C9H12N3O7P)12(C9H11N2O8P))n

Efficacy:
Antiviral, Toll-like receptor agonist

Targets:
TLR3 (CD283)

Pathways of the targets:
Toll-like receptor signaling pathway (hsa04620)

The drug described above: Rintatolimod (USAN/INN)
KEGG drug D09661

Classification:
Target-based classification of drugs > Cytokines and receptors > Pattern recognition receptors > Toll-like receptors > TLR3 (CD283)

Comment:
Treatment of chronic fatigue syndrome

Cross-references:
CAS: 38640-92-5
PubChem: 124490401
